12-Hydroxybenzo[a]pyrene
KEGG compound C14563

## Properties
  Formula: C20H12O
  Exact mass: 268.0888
  Mol weight: 268.3087

## Cross-references
  CAS: 56892-33-2
  PubChem: 17395563
  ChEBI: 34149
  NIKKAJI: J65.903G
